Wnt signaling pathways
A new precision medicine initiative at the dawn of exascale computing. Ruth Nussinov, et al. Signal Transduct Target Ther. 2021;6:3. PMC7785737, F3

The Wnt signaling pathways. In the absence of Wnt signal, the destruction complex constituted by Axin, adenomatosis polyposis coli (APC), and glycogen synthase kinase 3β (GSK3β) leads to phosphorylation of β-catenin by GSK3β in the cytoplasm. The phosphorylated β-catenin is subsequently ubiquitinated by β-TrCP and targeted for proteasomal degradation. The canonical Wnt/β-catenin pathway is activated by upon binding of Wnt to its Frizzled (Frz) receptor and low-density lipoprotein receptor-related protein 6 (LRP6) co-receptor. LRP6 phosphorylated by cyclin-Y/CDK14 complex, GSK3β, and casein kinase 1γ (CK1γ) recruits the destruction complex and Dishevelled (Dsh, Dvl in mammals) to the plasma membrane. Dvl is activated through polymerization, inhibiting the destruction complex. This results in accumulation of unphosphorylated β-catenin in the cytoplasm and its subsequent translocation into the nucleus, leading to cell proliferation. In the non-canonical Wnt/calcium pathway, calmodulin-bound CaMKII (calcium/calmodulin-dependent protein kinase II) negatively regulates the canonical β-catenin/TCF/LEF signaling through phosphorylation of TCF, which inhibits β-catenin/TCF-mediated transcription

Automatic matches of the figure's words to Homo sapiens gene names (unchecked): LRP6, CDK1, APC, GSK3B, CTNNB1
